Flavin biosynthesis

Organism: Oryza sativa
Source: Plant Reactome R-OSA-1119379; GO: FAD biosynthetic process (GO:0006747)

flavin biosynthesis: riboflavin, FMN and FAD biosynthesis
Developed by Gramene.org

Parent pathway: Cofactor biosyntheses

Steps in order:

Reaction 1: GTP cyclohydrolase II
Inputs: 3 H2O + GTP
Outputs: 2,5-diamino-6-(ribosylamino)-4-(3H)-pyrimidinone 5'-phosphate + PPi + HCOOH
Location: cytosol
Enzyme or catalyst: GTP cyclohydrolase II, GTP cyclohydrolase II activity (EC 3.5.4.25)
GTP is converted to 2,5-diamino-6-(ribosylamino)-4-(3H)-pyrimidinone 5'-phosphate by enzymatic activity of GTP cyclohydrolase II.
Where:
  2,5-diamino-6-(ribosylamino)-4-(3H)-pyrimidinone 5'-phosphate = 2,5-diamino-4-hydroxy-6-(5-phosphoribosylamino)pyrimidine
  HCOOH = formate
  GTP cyclohydrolase II = any of riboflavin biosynthesis protein ribAB (LOC_OS02G36340.1) (RIBA2), riboflavin biosynthesis protein ribAB (LOC_OS05G38570.1) (RIBA3)
Leads to: step 2

Reaction 2: diaminohydroxyphosphoribosylaminopyrimidine deaminase
Inputs: 2,5-diamino-6-(ribosylamino)-4-(3H)-pyrimidinone 5'-phosphate + H2O
Outputs: 5-amino-6-(5'-phosphoribosylamino)uracil + NH3
Location: cytosol
Enzyme or catalyst: Diaminohydroxyphosphoribosylaminopyrimidine deaminase, diaminohydroxyphosphoribosylaminopyrimidine deaminase activity (EC 3.5.4.26)
2,5-diamino-6-(ribosylamino)-4-(3H)-pyrimidinone 5'-phosphate is converted to 5-amino-6-(5--phosphoribosylamino)uracil by enzymatic activity of diaminohydroxyphosphoribosylaminopyrimidine deaminase.
Where:
  5-amino-6-(5'-phosphoribosylamino)uracil = 5-amino-6-(5-phospho-beta-D-ribosylamino)uracil
  Diaminohydroxyphosphoribosylaminopyrimidine deaminase = any of riboflavin biosynthesis protein ribD (LOC_OS03G02600.1) (Os03g0117200), riboflavin biosynthesis protein ribD (LOC_OS04G09810.1)
Leads to: step 3

Reaction 3: 5-amino-6-(5-phosphoribosylamino)uracil reductase
Inputs: 5-amino-6-(5'-phosphoribosylamino)uracil + NADPH + H+
Outputs: 5-amino-6-(5'-phosphoribitylamino)uracil + NADP+
Location: cytosol
Enzyme or catalyst: 5-amino-6-(5-phosphoribosylamino)uracil reductase, 5-amino-6-(5-phosphoribosylamino)uracil reductase activity (EC 1.1.1.193)
5-amino-6-(5'-phosphoribosylamino)uracil is converted to 5-amino-6-(5'-phosphoribitylamino)uracil by enzymatic activity of 5-amino-6-(5-phosphoribosylamino)uracil reductase.
Where:
  5-amino-6-(5'-phosphoribitylamino)uracil = 5-amino-6-(5-phospho-D-ribitylamino)uracil
  5-amino-6-(5-phosphoribosylamino)uracil reductase = any of riboflavin biosynthesis protein ribD (LOC_OS03G02600.1) (Os03g0117200), riboflavin biosynthesis protein ribD (LOC_OS04G09810.1), riboflavin biosynthesis protein ribD (LOC_OS02G27340.1)
Leads to: step 4

Reaction 4: 5-amino-6-(5'-phosphoribitylamino)uracil+H2O->5-amino-6-ribitylamino-2,4(1H,3H)-pyrimidinedione+phosphate
Inputs: 5-amino-6-(5'-phosphoribitylamino)uracil + H2O
Outputs: 5-amino-6-ribitylamino-2,4(1H,3H)-pyrimidinedione + Pi
Location: cytosol
Where:
  5-amino-6-ribitylamino-2,4(1H,3H)-pyrimidinedione = 5-amino-6-(D-ribitylamino)uracil
Leads to: step 6

Reaction 5: D-ribulose-5-phosphate->3,4-dihydroxy-2-butanone-4-P+formate
Inputs: RU5P
Outputs: 3,4-dihydroxy-2-butanone-4-P + HCOOH
Location: cytosol
Where:
  RU5P = D-ribulose 5-phosphate(2-)
  3,4-dihydroxy-2-butanone-4-P = (2S)-2-hydroxy-3-oxobutyl phosphate
Leads to: step 6

Reaction 6: 5-amino-6-ribitylamino-2,4(1H,3H)-pyrimidinedione+3,4-dihydroxy-2-butanone-4-P->6,7-dimethyl-8-(1-D-ribityl)lumazine+phosphate+H2O
Inputs: 5-amino-6-ribitylamino-2,4(1H,3H)-pyrimidinedione + 3,4-dihydroxy-2-butanone-4-P
Outputs: 6,7-dimethyl-8-(1-D-ribityl)lumazine + Pi + 2 H2O
Location: cytosol
Leads to: step 7

Reaction 7: riboflavin synthase
Inputs: 6,7-dimethyl-8-(1-D-ribityl)lumazine
Outputs: 5-amino-6-ribitylamino-2,4(1H,3H)-pyrimidinedione + RIB
Location: cytosol
Enzyme or catalyst: riboflavin synthase (LOC_OS04G42000.1) (Os04g0497400), riboflavin synthase activity (EC 2.5.1.9)
6,7-dimethyl-8-(1-D-ribityl)lumazine is converted to riboflavin by enzymatic activity of riboflavin synthase.
Where:
  RIB = riboflavin(1-)
Leads to: step 8

Reaction 8: riboflavin kinase
Inputs: RIB + ATP
Outputs: FMN + ADP
Location: cytosol
Enzyme or catalyst: riboflavin kinase, riboflavin kinase activity (EC 2.7.1.26)
Riboflavin is converted to FMN by enzymatic activity of riboflavin kinase.
Where:
  riboflavin kinase = any of haloacid dehalogenase-like hydrolase domain-containing protein 1A (LOC_OS10G32730.1), FAD synthetase (LOC_OS03G58710.1) (RIBF), ATFMN/FHY (LOC_OS10G14814.1)
Leads to: step 9

Reaction 9: FAD synthetase
Inputs: FMN + ATP
Outputs: FAD + PPi
Location: cytosol
Enzyme or catalyst: FAD synthetase (LOC_OS03G58710.1) (RIBF), FMN adenylyltransferase activity (EC 2.7.7.2)
FMN is converted to FAD by enzymatic activity of FAD synthase.

Members (9): LOC_Os02g27340, LOC_Os04g09810, LOC_Os10g14814, LOC_Os10g32730, Os03g0117200, Os04g0497400, RIBA2, RIBA3, RIBF